Reaction: NADH + acetyl-CoA + FADH2 + C16:1 fatty acyl-coa, derived from C18:1 = (2E)-octadecenoyl-CoA + FAD + CoA + NAD(+) + H2O
Not balanced or not checked.
Compounds:
- NADH (MNXM10; chebi:57945), C21H27N7O14P2, charge -2, SMILES NC(=O)C1=CN([C@@H]2O[C@H](COP(=O)([O-])OP(=O)([O-])OC[C@H]3O[C@@H](N4C=NC5=C4N=CN=C5N)[C@H](O)[C@@H]3O)[C@@H](O)[C@H]2O)C=CC1
- acetyl-CoA (MNXM1104266; chebi:57288), C23H34N7O17P3S, charge -4, SMILES CC(=O)SCCNC(=O)CCNC(=O)[C@H](O)C(C)(C)COP(=O)([O-])OP(=O)([O-])OC[C@H]1O[C@@H](N2C=NC3=C2N=CN=C3N)[C@H](O)[C@@H]1OP(=O)([O-])[O-]
- FADH2 (MNXM1105762; chebi:58307), C27H33N9O15P2, charge -2, SMILES CC1=CC2=C(C=C1C)N(C[C@H](O)[C@H](O)[C@H](O)COP(=O)([O-])OP(=O)([O-])OC[C@H]1O[C@@H](N3C=NC4=C3N=CN=C4N)[C@H](O)[C@@H]1O)C1=C(N2)C(=O)NC(=O)N1
- C16:1 fatty acyl-coa, derived from C18:1 (MNXM162823; biggM:c161_7Ecoa)
- (2E)-octadecenoyl-CoA (MNXM1104783; chebi:71412), C39H64N7O17P3S, charge -4, SMILES CCCCCCCCCCCCCCC/C=C/C(=O)SCCNC(=O)CCNC(=O)[C@H](O)C(C)(C)COP(=O)([O-])OP(=O)([O-])OC[C@H]1O[C@@H](N2C=NC3=C2N=CN=C3N)[C@H](O)[C@@H]1OP(=O)([O-])[O-]
- FAD (MNXM1364149; chebi:57692), C27H33N9O15P2, charge 0, SMILES CC1=CC2=C(C=C1C)N(C[C@H](O)[C@H](O)[C@H](O)COP(=O)(O)OP(=O)(O)OC[C@H]1O[C@@H](N3C=NC4=C3N=CN=C4N)[C@H](O)[C@@H]1O)C1=NC(=O)NC(=O)C1=N2
- CoA (MNXM727276; chebi:57287), C21H32N7O16P3S, charge -4, SMILES CC(C)(COP(=O)([O-])OP(=O)([O-])OC[C@H]1O[C@@H](N2C=NC3=C2N=CN=C3N)[C@H](O)[C@@H]1OP(=O)([O-])[O-])[C@@H](O)C(=O)NCCC(=O)NCCS
- NAD(+) (MNXM8; chebi:57540), C21H26N7O14P2, charge -1, SMILES NC(=O)C1=CC=C[N+]([C@@H]2O[C@H](COP(=O)([O-])OP(=O)([O-])OC[C@H]3O[C@@H](N4C=NC5=C4N=CN=C5N)[C@H](O)[C@@H]3O)[C@@H](O)[C@H]2O)=C1
- H2O (WATER; mnx:WATER), H2O, charge 0, SMILES [H]O[H]

The same reaction in each source database:
- BiGG: Acetyl-CoA + Flavin adenine dinucleotide reduced + H+ + Nicotinamide adenine dinucleotide - reduced + C16:1 fatty acyl-coa, derived from C18:1 = Coenzyme A + Flavin adenine dinucleotide oxidized + H2O H2O + Nicotinamide adenine dinucleotide + Trans-Octadec-2-enoyl-CoA

Names: Beta oxidation fatty acid

Source identifiers: BiGG FAOXC181_9Em
MetaNetX MNXR99319
